Arginine biosynthetic pathways in microorganisms
Functional Characterization of a Novel ArgA from Mycobacterium tuberculosis. James C. Errey, et al. J Bacteriol. 2005 May;187(9):3039-3044. PMC1082834, F1

Arginine biosynthetic pathways in microorganisms. The “linear pathway” found in Enterobacteriaceae and in S. solfataricus () and the alternative “acetyl recycling” pathway found in B. stearothermophilus (), S. coelicolor (), and T. thermophilus (). Dashed lines indicate further biosynthesis via intermediates.

Text mining of the figure suggests these Homo sapiens genes: NAGS
